Regulon: LexA regulon
Organism: Pseudomonas entomophila L48
Source: RegPrecise 3
Regulator type: Transcription factor
Regulation mode: repressor
Size: 18 genes in 14 operons
Method: comparative genomics reconstruction; positions are relative to the first gene's start codon
Biological process: SOS response
Effector: DNA damage
Regulator family: LexA
Regulator locus tag: PSEEN3721
Regulog: LexA - Pseudomonadaceae

Regulated operons:
Operon PF07867
  Site: ACTGTATGCACATACAGC at -36 (score 5.6)
  PF07867 (PSEEN1950): Conserved hypothetical protein
Operon dinG
  Site: ACTGAAAATATATCCAGC at -38 (score 5.4)
  dinG (PSEEN1273): ATP-dependent helicase DinG/Rad3
Operon PF04055
  Site: ACTGTATTCATATACAGT at -35 (score 5.7)
  PF04055 (PSEEN0052): DNA repair photolyase
Operon topB
  Site: ACTGTACATACATACAGA at -86 (score 5.6)
  topB (PSEEN2193): DNA topoisomerase III (EC 5.99.1.2)
Operon recA-recX
  Site: ACTGGCTACTTATACAGT at -60 (score 5.2)
  recA (PSEEN4128): Recombinase A
  recX (PSEEN4127): Regulatory protein RecX
Operon yebG
  Site: ACTGTATAAAGATACAGT at -59 (score 5.8)
  yebG (PSEEN4605): SOS regulon DNA damage-inducible protein
Operon dinB
  Site: TCTGTATGAATTTACAGT at -32 (score 5.3)
  dinB (PSEEN4107): DNA polymerase IV (EC 2.7.7.7)
Operon PA0922
  Site: GCTGTATATAAATACAGT at -32 (score 5.7)
  PA0922 (PSEEN3760): Predicted replication protein
Operon lexA-sulA
  Sites: ACTGTATATAATCCCAGT at -47 (score 5.5); ACTGTATAAAAAGACAGA at -28 (score 5.7)
  lexA (PSEEN3721): SOS-response repressor and protease LexA (EC 3.4.21.88)
  sulA (PSEEN3722): Cell division inhibitor sulA
Operon recN
  Site: ACTGTATAAATATCCAGA at -41 (score 6)
  recN (PSEEN0776): DNA repair protein RecN
Operon uvrB
  Site: ACTGGCTAAATTTACAGT at -43 (score 5.1)
  uvrB (PSEEN1636): Excinuclease ABC subunit B
Operon PSEEN2356-PSEEN2355
  Site: ACTGTATGAATAATCAGT at -33 (score 5.4)
  PSEEN2356: Radical SAM domain protein
  PSEEN2355: Domain often clustered or fused with uracil-DNA glycosylase
Operon PF08774-COG1199
  Site: TCTGTATGTATAACCAGT at -45 (score 5.5)
  PF08774 (PSEEN2643): Hypothetical protein, restriction endonuclease-like VRR-NUC domain
  COG1199 (PSEEN2644): Rad3-related DNA helicases
Operon PF07130
  Site: ACTGTATAAAGATACAGT at -59 (score 5.8)
  PF07130 (PSEEN4605): Conserved hypothetical protein
